Candidate Homo sapiens genes, from OCR of the figure and alias matching: KEAP1, UBR2, NRF1, DDI2, JAK1, JAK2, STAT1, IRF1

Caption: A Transcriptional regulation of proteasome in yeast. Rpn4 serves as a transcription factor with short half-life (t1/2 ~2 min) owing to the proteasomal degradation mediated by E2 ubiquitin conjugating enzyme Rad6 and E3 ubiquitin ligase Ubr2. Upon proteasome inhibition, Rpn4 is translocated into the nucleus, where it binds to PACE sequence in the promoters of proteasome subunit genes, resulting in the compensatory increase of proteasome expression. B Transcriptional regulation of constitutive proteasome in mammals. NRF1 resides in the ER, which is degraded via ERAD pathway requiring ER-resident ubiquitin ligase HRD1 and ATPase p97. When the proteasome is inhibited, NRF1 is cleaved by DDI2, and then translocated to the nucleus where it binds ARE and activates the transcription of proteasome genes. During oxidative stress, NRF2-Keap1 complex disassociates, and NRF2 translocates into the nucleus to transcriptionally regulate proteasome expression. C Transcriptional regulation of immunoproteasome in mammals. Under the stimulation of IFN-γ, activated JAK1 and JAK2 leads to the dimerization and phosphorylation of STAT1, which translocates into the nucleus and binds to IRF1. Following translation, IRF1 moves back into the nucleus to increase the transcription of immunoproteasome. Upon oxidative injury, phosphorylated protein kinase D (PKD) leads to the disassociation of IκBα from NF-κB. In turn, IκBα is degraded and NF-κB translocates into the nucleus to regulate the expression of immunoproteasome.
Paper: Expanding the role of proteasome homeostasis in Parkinson’s disease: beyond protein breakdown. Mingxia Bi, et al. Cell Death Dis. 2021 Feb;12(2):154. PMC7862491, F2
Pathway figure: Expanding the role of proteasome homeostasis in Parkinson’s disease: beyond protein breakdown
